fenpropimorph
Mus musculus, Comparative Toxicogenomics Database, MeSH C050435

Fenpropimorph results in increased expression of mRNA:
- Aldh1a2, Cyp26a1, Cyp51, Msmo1, Nes, Tubb3 (PMID 34737147)

Fenpropimorph results in decreased expression of mRNA:
- Myh6, Nkx2-5 (PMID 34737147)

Fenpropimorph results in decreased expression of protein:
- Myh14 (PMID 34737147)

Fenpropimorph results in increased expression of protein:
- Tfap2a (PMID 34737147)

Effects on cell and tissue processes:
- fenpropimorph results in increased negative regulation of cardiac muscle cell contraction, in Embryonic Stem Cells, Myocytes, Cardiac, Embryoid Bodies (PMID 34737147)
- fenpropimorph results in increased negative regulation of cardiac muscle cell differentiation, in Embryonic Stem Cells, Myocytes, Cardiac, Embryoid Bodies (PMID 34737147)
- fenpropimorph results in increased negative regulation of cell population proliferation, in Embryonic Stem Cells (PMID 34737147)
- fenpropimorph results in decreased neuron projection morphogenesis, in Embryonic Stem Cells, Myocytes, Cardiac, Embryoid Bodies (PMID 34737147)
- fenpropimorph results in decreased stem cell differentiation, in Embryo, Mammalian, Cell Line, Embryoid Bodies (PMID 32205227)
